mmu-miR-200b-5p
Mus musculus, miRTarBase

Content: experimentally tested microRNA to target interactions; genes are those of the organism named

Repressed targets with strong evidence (1):
- Arhgdia (Rho GDP dissociation inhibitor alpha): Luciferase reporter assay, qRT-PCR, Western blot; PMID 28252009
